CDP-diacylglycerol--glycerol-3-phosphate 3-phosphatidyltransferase, mitochondrial (gene PGS1, UniProt Q2KJ28, BMDBP00078) (part 4 of 16)

Organism: Bos taurus

Pathways
Cardiolipin Biosynthesis CL(16:1(9Z)/18:1(11Z)/22:5(4Z,7Z,10Z,13Z,16Z)/18:1(9Z)) (SMP0077872); Cardiolipin Biosynthesis CL(16:1(9Z)/18:1(11Z)/22:5(4Z,7Z,10Z,13Z,16Z)/22:5(4Z,7Z,10Z,13Z,16Z)) (SMP0077873); Cardiolipin Biosynthesis CL(16:1(9Z)/18:1(11Z)/22:5(4Z,7Z,10Z,13Z,16Z)/22:5(7Z,10Z,13Z,16Z,19Z)) (SMP0077874); Cardiolipin Biosynthesis CL(16:1(9Z)/18:1(11Z)/22:5(7Z,10Z,13Z,16Z,19Z)/16:1(9Z)) (SMP0077875); Cardiolipin Biosynthesis CL(16:1(9Z)/18:1(11Z)/22:5(7Z,10Z,13Z,16Z,19Z)/18:1(11Z)) (SMP0077876); Cardiolipin Biosynthesis CL(16:1(9Z)/18:1(11Z)/22:5(7Z,10Z,13Z,16Z,19Z)/18:1(9Z)) (SMP0077877); Cardiolipin Biosynthesis CL(16:1(9Z)/18:1(11Z)/22:5(7Z,10Z,13Z,16Z,19Z)/22:5(4Z,7Z,10Z,13Z,16Z)) (SMP0077878); Cardiolipin Biosynthesis CL(16:1(9Z)/18:1(11Z)/22:5(7Z,10Z,13Z,16Z,19Z)/22:5(7Z,10Z,13Z,16Z,19Z)) (SMP0077879); Cardiolipin Biosynthesis CL(16:1(9Z)/18:1(11Z)/22:6(4Z,7Z,10Z,13Z,16Z,19Z)/16:1(9Z)) (SMP0077880); Cardiolipin Biosynthesis CL(16:1(9Z)/18:1(11Z)/22:6(4Z,7Z,10Z,13Z,16Z,19Z)/18:1(11Z)) (SMP0077881); Cardiolipin Biosynthesis CL(16:1(9Z)/18:1(11Z)/22:6(4Z,7Z,10Z,13Z,16Z,19Z)/18:1(9Z)) (SMP0077882); Cardiolipin Biosynthesis CL(16:1(9Z)/18:1(11Z)/22:6(4Z,7Z,10Z,13Z,16Z,19Z)/22:6(4Z,7Z,10Z,13Z,16Z,19Z)) (SMP0077883); Cardiolipin Biosynthesis CL(16:1(9Z)/18:1(9Z)/16:1(9Z)/18:1(9Z)) (SMP0077884); Cardiolipin Biosynthesis CL(16:1(9Z)/18:1(9Z)/16:1(9Z)/18:2(9Z,12Z)) (SMP0077885); Cardiolipin Biosynthesis CL(16:1(9Z)/18:1(9Z)/16:1(9Z)/20:4(5Z,8Z,11Z,14Z)) (SMP0077886); Cardiolipin Biosynthesis CL(16:1(9Z)/18:1(9Z)/16:1(9Z)/22:5(4Z,7Z,10Z,13Z,16Z)) (SMP0077887); Cardiolipin Biosynthesis CL(16:1(9Z)/18:1(9Z)/16:1(9Z)/22:5(7Z,10Z,13Z,16Z,19Z)) (SMP0077888); Cardiolipin Biosynthesis CL(16:1(9Z)/18:1(9Z)/16:1(9Z)/22:6(4Z,7Z,10Z,13Z,16Z,19Z)) (SMP0077889); Cardiolipin Biosynthesis CL(16:1(9Z)/18:1(9Z)/18:1(11Z)/16:0) (SMP0077890); Cardiolipin Biosynthesis CL(16:1(9Z)/18:1(9Z)/18:1(11Z)/16:1(9Z)) (SMP0077891); Cardiolipin Biosynthesis CL(16:1(9Z)/18:1(9Z)/18:1(11Z)/18:0) (SMP0077892); Cardiolipin Biosynthesis CL(16:1(9Z)/18:1(9Z)/18:1(11Z)/18:1(11Z)) (SMP0077893); Cardiolipin Biosynthesis CL(16:1(9Z)/18:1(9Z)/18:1(11Z)/18:1(9Z)) (SMP0077894); Cardiolipin Biosynthesis CL(16:1(9Z)/18:1(9Z)/18:1(11Z)/18:2(9Z,12Z)) (SMP0077895); Cardiolipin Biosynthesis CL(16:1(9Z)/18:1(9Z)/18:1(11Z)/20:4(5Z,8Z,11Z,14Z)) (SMP0077896); Cardiolipin Biosynthesis CL(16:1(9Z)/18:1(9Z)/18:1(11Z)/22:5(4Z,7Z,10Z,13Z,16Z)) (SMP0077897); Cardiolipin Biosynthesis CL(16:1(9Z)/18:1(9Z)/18:1(11Z)/22:5(7Z,10Z,13Z,16Z,19Z)) (SMP0077898); Cardiolipin Biosynthesis CL(16:1(9Z)/18:1(9Z)/18:1(11Z)/22:6(4Z,7Z,10Z,13Z,16Z,19Z)) (SMP0077899); Cardiolipin Biosynthesis CL(16:1(9Z)/18:1(9Z)/18:1(9Z)/16:0) (SMP0077900); Cardiolipin Biosynthesis CL(16:1(9Z)/18:1(9Z)/18:1(9Z)/16:1(9Z)) (SMP0077901); Cardiolipin Biosynthesis CL(16:1(9Z)/18:1(9Z)/18:1(9Z)/18:0) (SMP0077902); Cardiolipin Biosynthesis CL(16:1(9Z)/18:1(9Z)/18:1(9Z)/18:1(11Z)) (SMP0077903); Cardiolipin Biosynthesis CL(16:1(9Z)/18:1(9Z)/18:1(9Z)/18:1(9Z)) (SMP0077904); Cardiolipin Biosynthesis CL(16:1(9Z)/18:1(9Z)/18:1(9Z)/18:2(9Z,12Z)) (SMP0077905); Cardiolipin Biosynthesis CL(16:1(9Z)/18:1(9Z)/18:1(9Z)/20:4(5Z,8Z,11Z,14Z)) (SMP0077906); Cardiolipin Biosynthesis CL(16:1(9Z)/18:1(9Z)/18:1(9Z)/22:5(4Z,7Z,10Z,13Z,16Z)) (SMP0077907); Cardiolipin Biosynthesis CL(16:1(9Z)/18:1(9Z)/18:1(9Z)/22:5(7Z,10Z,13Z,16Z,19Z)) (SMP0077908); Cardiolipin Biosynthesis CL(16:1(9Z)/18:1(9Z)/18:1(9Z)/22:6(4Z,7Z,10Z,13Z,16Z,19Z)) (SMP0077909); Cardiolipin Biosynthesis CL(16:1(9Z)/18:1(9Z)/18:2(9Z,12Z)/16:1(9Z)) (SMP0077910); Cardiolipin Biosynthesis CL(16:1(9Z)/18:1(9Z)/18:2(9Z,12Z)/18:1(11Z)) (SMP0077911); Cardiolipin Biosynthesis CL(16:1(9Z)/18:1(9Z)/18:2(9Z,12Z)/18:1(9Z)) (SMP0077912); Cardiolipin Biosynthesis CL(16:1(9Z)/18:1(9Z)/18:2(9Z,12Z)/18:2(9Z,12Z)) (SMP0077913); Cardiolipin Biosynthesis CL(16:1(9Z)/18:1(9Z)/20:4(5Z,8Z,11Z,14Z)/16:1(9Z)) (SMP0077914); Cardiolipin Biosynthesis CL(16:1(9Z)/18:1(9Z)/20:4(5Z,8Z,11Z,14Z)/18:1(11Z)) (SMP0077915); Cardiolipin Biosynthesis CL(16:1(9Z)/18:1(9Z)/20:4(5Z,8Z,11Z,14Z)/18:1(9Z)) (SMP0077916); Cardiolipin Biosynthesis CL(16:1(9Z)/18:1(9Z)/20:4(5Z,8Z,11Z,14Z)/20:4(5Z,8Z,11Z,14Z)) (SMP0077917); Cardiolipin Biosynthesis CL(16:1(9Z)/18:1(9Z)/22:5(4Z,7Z,10Z,13Z,16Z)/16:1(9Z)) (SMP0077918); Cardiolipin Biosynthesis CL(16:1(9Z)/18:1(9Z)/22:5(4Z,7Z,10Z,13Z,16Z)/18:1(11Z)) (SMP0077919); Cardiolipin Biosynthesis CL(16:1(9Z)/18:1(9Z)/22:5(4Z,7Z,10Z,13Z,16Z)/18:1(9Z)) (SMP0077920); Cardiolipin Biosynthesis CL(16:1(9Z)/18:1(9Z)/22:5(4Z,7Z,10Z,13Z,16Z)/22:5(4Z,7Z,10Z,13Z,16Z)) (SMP0077921); Cardiolipin Biosynthesis CL(16:1(9Z)/18:1(9Z)/22:5(4Z,7Z,10Z,13Z,16Z)/22:5(7Z,10Z,13Z,16Z,19Z)) (SMP0077922); Cardiolipin Biosynthesis CL(16:1(9Z)/18:1(9Z)/22:5(7Z,10Z,13Z,16Z,19Z)/16:1(9Z)) (SMP0077923); Cardiolipin Biosynthesis CL(16:1(9Z)/18:1(9Z)/22:5(7Z,10Z,13Z,16Z,19Z)/18:1(11Z)) (SMP0077924); Cardiolipin Biosynthesis CL(16:1(9Z)/18:1(9Z)/22:5(7Z,10Z,13Z,16Z,19Z)/18:1(9Z)) (SMP0077925); Cardiolipin Biosynthesis CL(16:1(9Z)/18:1(9Z)/22:5(7Z,10Z,13Z,16Z,19Z)/22:5(4Z,7Z,10Z,13Z,16Z)) (SMP0077926); Cardiolipin Biosynthesis CL(16:1(9Z)/18:1(9Z)/22:5(7Z,10Z,13Z,16Z,19Z)/22:5(7Z,10Z,13Z,16Z,19Z)) (SMP0077927); Cardiolipin Biosynthesis CL(16:1(9Z)/18:1(9Z)/22:6(4Z,7Z,10Z,13Z,16Z,19Z)/16:1(9Z)) (SMP0077928); Cardiolipin Biosynthesis CL(16:1(9Z)/18:1(9Z)/22:6(4Z,7Z,10Z,13Z,16Z,19Z)/18:1(11Z)) (SMP0077929); Cardiolipin Biosynthesis CL(16:1(9Z)/18:1(9Z)/22:6(4Z,7Z,10Z,13Z,16Z,19Z)/18:1(9Z)) (SMP0077930); Cardiolipin Biosynthesis CL(16:1(9Z)/18:1(9Z)/22:6(4Z,7Z,10Z,13Z,16Z,19Z)/22:6(4Z,7Z,10Z,13Z,16Z,19Z)) (SMP0077931); Cardiolipin Biosynthesis CL(16:1(9Z)/18:2(9Z,12Z)/16:1(9Z)/18:2(9Z,12Z)) (SMP0077932); Cardiolipin Biosynthesis CL(16:1(9Z)/18:2(9Z,12Z)/16:1(9Z)/20:4(5Z,8Z,11Z,14Z)) (SMP0077933); Cardiolipin Biosynthesis CL(16:1(9Z)/18:2(9Z,12Z)/16:1(9Z)/22:5(4Z,7Z,10Z,13Z,16Z)) (SMP0077934); Cardiolipin Biosynthesis CL(16:1(9Z)/18:2(9Z,12Z)/16:1(9Z)/22:5(7Z,10Z,13Z,16Z,19Z)) (SMP0077935); Cardiolipin Biosynthesis CL(16:1(9Z)/18:2(9Z,12Z)/16:1(9Z)/22:6(4Z,7Z,10Z,13Z,16Z,19Z)) (SMP0077936); Cardiolipin Biosynthesis CL(16:1(9Z)/18:2(9Z,12Z)/18:1(11Z)/16:1(9Z)) (SMP0077937); Cardiolipin Biosynthesis CL(16:1(9Z)/18:2(9Z,12Z)/18:1(11Z)/18:1(11Z)) (SMP0077938); Cardiolipin Biosynthesis CL(16:1(9Z)/18:2(9Z,12Z)/18:1(11Z)/18:1(9Z)) (SMP0077939); Cardiolipin Biosynthesis CL(16:1(9Z)/18:2(9Z,12Z)/18:1(11Z)/18:2(9Z,12Z)) (SMP0077940); Cardiolipin Biosynthesis CL(16:1(9Z)/18:2(9Z,12Z)/18:1(9Z)/16:1(9Z)) (SMP0077941); Cardiolipin Biosynthesis CL(16:1(9Z)/18:2(9Z,12Z)/18:1(9Z)/18:1(11Z)) (SMP0077942); Cardiolipin Biosynthesis CL(16:1(9Z)/18:2(9Z,12Z)/18:1(9Z)/18:1(9Z)) (SMP0077943); Cardiolipin Biosynthesis CL(16:1(9Z)/18:2(9Z,12Z)/18:1(9Z)/18:2(9Z,12Z)) (SMP0077944); Cardiolipin Biosynthesis CL(16:1(9Z)/18:2(9Z,12Z)/18:2(9Z,12Z)/16:0) (SMP0077945); Cardiolipin Biosynthesis CL(16:1(9Z)/18:2(9Z,12Z)/18:2(9Z,12Z)/16:1(9Z)) (SMP0077946); Cardiolipin Biosynthesis CL(16:1(9Z)/18:2(9Z,12Z)/18:2(9Z,12Z)/18:0) (SMP0077947); Cardiolipin Biosynthesis CL(16:1(9Z)/18:2(9Z,12Z)/18:2(9Z,12Z)/18:1(11Z)) (SMP0077948); Cardiolipin Biosynthesis CL(16:1(9Z)/18:2(9Z,12Z)/18:2(9Z,12Z)/18:1(9Z)) (SMP0077949); Cardiolipin Biosynthesis CL(16:1(9Z)/18:2(9Z,12Z)/18:2(9Z,12Z)/18:2(9Z,12Z)) (SMP0077950); Cardiolipin Biosynthesis CL(16:1(9Z)/18:2(9Z,12Z)/18:2(9Z,12Z)/20:4(5Z,8Z,11Z,14Z)) (SMP0077951); Cardiolipin Biosynthesis CL(16:1(9Z)/18:2(9Z,12Z)/18:2(9Z,12Z)/22:5(4Z,7Z,10Z,13Z,16Z)) (SMP0077952); Cardiolipin Biosynthesis CL(16:1(9Z)/18:2(9Z,12Z)/18:2(9Z,12Z)/22:5(7Z,10Z,13Z,16Z,19Z)) (SMP0077953); Cardiolipin Biosynthesis CL(16:1(9Z)/18:2(9Z,12Z)/18:2(9Z,12Z)/22:6(4Z,7Z,10Z,13Z,16Z,19Z)) (SMP0077954); Cardiolipin Biosynthesis CL(16:1(9Z)/18:2(9Z,12Z)/20:4(5Z,8Z,11Z,14Z)/16:1(9Z)) (SMP0077955); Cardiolipin Biosynthesis CL(16:1(9Z)/18:2(9Z,12Z)/20:4(5Z,8Z,11Z,14Z)/18:2(9Z,12Z)) (SMP0077956); Cardiolipin Biosynthesis CL(16:1(9Z)/18:2(9Z,12Z)/20:4(5Z,8Z,11Z,14Z)/20:4(5Z,8Z,11Z,14Z)) (SMP0077957); Cardiolipin Biosynthesis CL(16:1(9Z)/18:2(9Z,12Z)/22:5(4Z,7Z,10Z,13Z,16Z)/16:1(9Z)) (SMP0077958); Cardiolipin Biosynthesis CL(16:1(9Z)/18:2(9Z,12Z)/22:5(4Z,7Z,10Z,13Z,16Z)/18:2(9Z,12Z)) (SMP0077959); Cardiolipin Biosynthesis CL(16:1(9Z)/18:2(9Z,12Z)/22:5(4Z,7Z,10Z,13Z,16Z)/22:5(4Z,7Z,10Z,13Z,16Z)) (SMP0077960); Cardiolipin Biosynthesis CL(16:1(9Z)/18:2(9Z,12Z)/22:5(4Z,7Z,10Z,13Z,16Z)/22:5(7Z,10Z,13Z,16Z,19Z)) (SMP0077961); Cardiolipin Biosynthesis CL(16:1(9Z)/18:2(9Z,12Z)/22:5(7Z,10Z,13Z,16Z,19Z)/16:1(9Z)) (SMP0077962); Cardiolipin Biosynthesis CL(16:1(9Z)/18:2(9Z,12Z)/22:5(7Z,10Z,13Z,16Z,19Z)/18:2(9Z,12Z)) (SMP0077963); Cardiolipin Biosynthesis CL(16:1(9Z)/18:2(9Z,12Z)/22:5(7Z,10Z,13Z,16Z,19Z)/22:5(4Z,7Z,10Z,13Z,16Z)) (SMP0077964); Cardiolipin Biosynthesis CL(16:1(9Z)/18:2(9Z,12Z)/22:5(7Z,10Z,13Z,16Z,19Z)/22:5(7Z,10Z,13Z,16Z,19Z)) (SMP0077965); Cardiolipin Biosynthesis CL(16:1(9Z)/18:2(9Z,12Z)/22:6(4Z,7Z,10Z,13Z,16Z,19Z)/16:1(9Z)) (SMP0077966); Cardiolipin Biosynthesis CL(16:1(9Z)/18:2(9Z,12Z)/22:6(4Z,7Z,10Z,13Z,16Z,19Z)/18:2(9Z,12Z)) (SMP0077967); Cardiolipin Biosynthesis CL(16:1(9Z)/18:2(9Z,12Z)/22:6(4Z,7Z,10Z,13Z,16Z,19Z)/22:6(4Z,7Z,10Z,13Z,16Z,19Z)) (SMP0077968); Cardiolipin Biosynthesis CL(16:1(9Z)/20:4(5Z,8Z,11Z,14Z)/16:1(9Z)/20:4(5Z,8Z,11Z,14Z)) (SMP0077969); Cardiolipin Biosynthesis CL(16:1(9Z)/20:4(5Z,8Z,11Z,14Z)/16:1(9Z)/22:5(4Z,7Z,10Z,13Z,16Z)) (SMP0077970); Cardiolipin Biosynthesis CL(16:1(9Z)/20:4(5Z,8Z,11Z,14Z)/16:1(9Z)/22:5(7Z,10Z,13Z,16Z,19Z)) (SMP0077971); Cardiolipin Biosynthesis CL(16:1(9Z)/20:4(5Z,8Z,11Z,14Z)/16:1(9Z)/22:6(4Z,7Z,10Z,13Z,16Z,19Z)) (SMP0077972); Cardiolipin Biosynthesis CL(16:1(9Z)/20:4(5Z,8Z,11Z,14Z)/18:1(11Z)/16:1(9Z)) (SMP0077973); Cardiolipin Biosynthesis CL(16:1(9Z)/20:4(5Z,8Z,11Z,14Z)/18:1(11Z)/18:1(11Z)) (SMP0077974); Cardiolipin Biosynthesis CL(16:1(9Z)/20:4(5Z,8Z,11Z,14Z)/18:1(11Z)/18:1(9Z)) (SMP0077975); Cardiolipin Biosynthesis CL(16:1(9Z)/20:4(5Z,8Z,11Z,14Z)/18:1(11Z)/20:4(5Z,8Z,11Z,14Z)) (SMP0077976); Cardiolipin Biosynthesis CL(16:1(9Z)/20:4(5Z,8Z,11Z,14Z)/18:1(9Z)/16:1(9Z)) (SMP0077977); Cardiolipin Biosynthesis CL(16:1(9Z)/20:4(5Z,8Z,11Z,14Z)/18:1(9Z)/18:1(11Z)) (SMP0077978); Cardiolipin Biosynthesis CL(16:1(9Z)/20:4(5Z,8Z,11Z,14Z)/18:1(9Z)/18:1(9Z)) (SMP0077979); Cardiolipin Biosynthesis CL(16:1(9Z)/20:4(5Z,8Z,11Z,14Z)/18:1(9Z)/20:4(5Z,8Z,11Z,14Z)) (SMP0077980); Cardiolipin Biosynthesis CL(16:1(9Z)/20:4(5Z,8Z,11Z,14Z)/18:2(9Z,12Z)/16:1(9Z)) (SMP0077981); Cardiolipin Biosynthesis CL(16:1(9Z)/20:4(5Z,8Z,11Z,14Z)/18:2(9Z,12Z)/18:2(9Z,12Z)) (SMP0077982); Cardiolipin Biosynthesis CL(16:1(9Z)/20:4(5Z,8Z,11Z,14Z)/18:2(9Z,12Z)/20:4(5Z,8Z,11Z,14Z)) (SMP0077983); Cardiolipin Biosynthesis CL(16:1(9Z)/20:4(5Z,8Z,11Z,14Z)/20:4(5Z,8Z,11Z,14Z)/16:0) (SMP0077984); Cardiolipin Biosynthesis CL(16:1(9Z)/20:4(5Z,8Z,11Z,14Z)/20:4(5Z,8Z,11Z,14Z)/16:1(9Z)) (SMP0077985); Cardiolipin Biosynthesis CL(16:1(9Z)/20:4(5Z,8Z,11Z,14Z)/20:4(5Z,8Z,11Z,14Z)/18:0) (SMP0077986); Cardiolipin Biosynthesis CL(16:1(9Z)/20:4(5Z,8Z,11Z,14Z)/20:4(5Z,8Z,11Z,14Z)/18:1(11Z)) (SMP0077987); Cardiolipin Biosynthesis CL(16:1(9Z)/20:4(5Z,8Z,11Z,14Z)/20:4(5Z,8Z,11Z,14Z)/18:1(9Z)) (SMP0077988); Cardiolipin Biosynthesis CL(16:1(9Z)/20:4(5Z,8Z,11Z,14Z)/20:4(5Z,8Z,11Z,14Z)/18:2(9Z,12Z)) (SMP0077989); Cardiolipin Biosynthesis CL(16:1(9Z)/20:4(5Z,8Z,11Z,14Z)/20:4(5Z,8Z,11Z,14Z)/20:4(5Z,8Z,11Z,14Z)) (SMP0077990); Cardiolipin Biosynthesis CL(16:1(9Z)/20:4(5Z,8Z,11Z,14Z)/20:4(5Z,8Z,11Z,14Z)/22:5(4Z,7Z,10Z,13Z,16Z)) (SMP0077991); Cardiolipin Biosynthesis CL(16:1(9Z)/20:4(5Z,8Z,11Z,14Z)/20:4(5Z,8Z,11Z,14Z)/22:5(7Z,10Z,13Z,16Z,19Z)) (SMP0077992); Cardiolipin Biosynthesis CL(16:1(9Z)/20:4(5Z,8Z,11Z,14Z)/20:4(5Z,8Z,11Z,14Z)/22:6(4Z,7Z,10Z,13Z,16Z,19Z)) (SMP0077993); Cardiolipin Biosynthesis CL(16:1(9Z)/20:4(5Z,8Z,11Z,14Z)/22:5(4Z,7Z,10Z,13Z,16Z)/16:1(9Z)) (SMP0077994); Cardiolipin Biosynthesis CL(16:1(9Z)/20:4(5Z,8Z,11Z,14Z)/22:5(4Z,7Z,10Z,13Z,16Z)/20:4(5Z,8Z,11Z,14Z)) (SMP0077995); Cardiolipin Biosynthesis CL(16:1(9Z)/20:4(5Z,8Z,11Z,14Z)/22:5(4Z,7Z,10Z,13Z,16Z)/22:5(4Z,7Z,10Z,13Z,16Z)) (SMP0077996); Cardiolipin Biosynthesis CL(16:1(9Z)/20:4(5Z,8Z,11Z,14Z)/22:5(4Z,7Z,10Z,13Z,16Z)/22:5(7Z,10Z,13Z,16Z,19Z)) (SMP0077997); Cardiolipin Biosynthesis CL(16:1(9Z)/20:4(5Z,8Z,11Z,14Z)/22:5(7Z,10Z,13Z,16Z,19Z)/16:1(9Z)) (SMP0077998); Cardiolipin Biosynthesis CL(16:1(9Z)/20:4(5Z,8Z,11Z,14Z)/22:5(7Z,10Z,13Z,16Z,19Z)/20:4(5Z,8Z,11Z,14Z)) (SMP0077999); Cardiolipin Biosynthesis CL(16:1(9Z)/20:4(5Z,8Z,11Z,14Z)/22:5(7Z,10Z,13Z,16Z,19Z)/22:5(4Z,7Z,10Z,13Z,16Z)) (SMP0078000); Cardiolipin Biosynthesis CL(16:1(9Z)/20:4(5Z,8Z,11Z,14Z)/22:5(7Z,10Z,13Z,16Z,19Z)/22:5(7Z,10Z,13Z,16Z,19Z)) (SMP0078001); Cardiolipin Biosynthesis CL(16:1(9Z)/20:4(5Z,8Z,11Z,14Z)/22:6(4Z,7Z,10Z,13Z,16Z,19Z)/16:1(9Z)) (SMP0078002); Cardiolipin Biosynthesis CL(16:1(9Z)/20:4(5Z,8Z,11Z,14Z)/22:6(4Z,7Z,10Z,13Z,16Z,19Z)/20:4(5Z,8Z,11Z,14Z)) (SMP0078003); Cardiolipin Biosynthesis CL(16:1(9Z)/20:4(5Z,8Z,11Z,14Z)/22:6(4Z,7Z,10Z,13Z,16Z,19Z)/22:6(4Z,7Z,10Z,13Z,16Z,19Z)) (SMP0078004); Cardiolipin Biosynthesis CL(16:1(9Z)/22:5(4Z,7Z,10Z,13Z,16Z)/16:1(9Z)/22:5(4Z,7Z,10Z,13Z,16Z)) (SMP0078005); Cardiolipin Biosynthesis CL(16:1(9Z)/22:5(4Z,7Z,10Z,13Z,16Z)/16:1(9Z)/22:5(7Z,10Z,13Z,16Z,19Z)) (SMP0078006); Cardiolipin Biosynthesis CL(16:1(9Z)/22:5(4Z,7Z,10Z,13Z,16Z)/16:1(9Z)/22:6(4Z,7Z,10Z,13Z,16Z,19Z)) (SMP0078007); Cardiolipin Biosynthesis CL(16:1(9Z)/22:5(4Z,7Z,10Z,13Z,16Z)/18:1(11Z)/16:1(9Z)) (SMP0078008); Cardiolipin Biosynthesis CL(16:1(9Z)/22:5(4Z,7Z,10Z,13Z,16Z)/18:1(11Z)/18:1(11Z)) (SMP0078009); Cardiolipin Biosynthesis CL(16:1(9Z)/22:5(4Z,7Z,10Z,13Z,16Z)/18:1(11Z)/18:1(9Z)) (SMP0078010); Cardiolipin Biosynthesis CL(16:1(9Z)/22:5(4Z,7Z,10Z,13Z,16Z)/18:1(11Z)/22:5(4Z,7Z,10Z,13Z,16Z)) (SMP0078011); Cardiolipin Biosynthesis CL(16:1(9Z)/22:5(4Z,7Z,10Z,13Z,16Z)/18:1(11Z)/22:5(7Z,10Z,13Z,16Z,19Z)) (SMP0078012); Cardiolipin Biosynthesis CL(16:1(9Z)/22:5(4Z,7Z,10Z,13Z,16Z)/18:1(9Z)/16:1(9Z)) (SMP0078013); Cardiolipin Biosynthesis CL(16:1(9Z)/22:5(4Z,7Z,10Z,13Z,16Z)/18:1(9Z)/18:1(11Z)) (SMP0078014); Cardiolipin Biosynthesis CL(16:1(9Z)/22:5(4Z,7Z,10Z,13Z,16Z)/18:1(9Z)/18:1(9Z)) (SMP0078015); Cardiolipin Biosynthesis CL(16:1(9Z)/22:5(4Z,7Z,10Z,13Z,16Z)/18:1(9Z)/22:5(4Z,7Z,10Z,13Z,16Z)) (SMP0078016); Cardiolipin Biosynthesis CL(16:1(9Z)/22:5(4Z,7Z,10Z,13Z,16Z)/18:1(9Z)/22:5(7Z,10Z,13Z,16Z,19Z)) (SMP0078017); Cardiolipin Biosynthesis CL(16:1(9Z)/22:5(4Z,7Z,10Z,13Z,16Z)/18:2(9Z,12Z)/16:1(9Z)) (SMP0078018); Cardiolipin Biosynthesis CL(16:1(9Z)/22:5(4Z,7Z,10Z,13Z,16Z)/18:2(9Z,12Z)/18:2(9Z,12Z)) (SMP0078019); Cardiolipin Biosynthesis CL(16:1(9Z)/22:5(4Z,7Z,10Z,13Z,16Z)/18:2(9Z,12Z)/22:5(4Z,7Z,10Z,13Z,16Z)) (SMP0078020); Cardiolipin Biosynthesis CL(16:1(9Z)/22:5(4Z,7Z,10Z,13Z,16Z)/18:2(9Z,12Z)/22:5(7Z,10Z,13Z,16Z,19Z)) (SMP0078021); Cardiolipin Biosynthesis CL(16:1(9Z)/22:5(4Z,7Z,10Z,13Z,16Z)/20:4(5Z,8Z,11Z,14Z)/16:1(9Z)) (SMP0078022); Cardiolipin Biosynthesis CL(16:1(9Z)/22:5(4Z,7Z,10Z,13Z,16Z)/20:4(5Z,8Z,11Z,14Z)/20:4(5Z,8Z,11Z,14Z)) (SMP0078023); Cardiolipin Biosynthesis CL(16:1(9Z)/22:5(4Z,7Z,10Z,13Z,16Z)/20:4(5Z,8Z,11Z,14Z)/22:5(4Z,7Z,10Z,13Z,16Z)) (SMP0078024); Cardiolipin Biosynthesis CL(16:1(9Z)/22:5(4Z,7Z,10Z,13Z,16Z)/20:4(5Z,8Z,11Z,14Z)/22:5(7Z,10Z,13Z,16Z,19Z)) (SMP0078025); Cardiolipin Biosynthesis CL(16:1(9Z)/22:5(4Z,7Z,10Z,13Z,16Z)/22:5(4Z,7Z,10Z,13Z,16Z)/16:0) (SMP0078026); Cardiolipin Biosynthesis CL(16:1(9Z)/22:5(4Z,7Z,10Z,13Z,16Z)/22:5(4Z,7Z,10Z,13Z,16Z)/16:1(9Z)) (SMP0078027); Cardiolipin Biosynthesis CL(16:1(9Z)/22:5(4Z,7Z,10Z,13Z,16Z)/22:5(4Z,7Z,10Z,13Z,16Z)/18:0) (SMP0078028); Cardiolipin Biosynthesis CL(16:1(9Z)/22:5(4Z,7Z,10Z,13Z,16Z)/22:5(4Z,7Z,10Z,13Z,16Z)/18:1(11Z)) (SMP0078029); Cardiolipin Biosynthesis CL(16:1(9Z)/22:5(4Z,7Z,10Z,13Z,16Z)/22:5(4Z,7Z,10Z,13Z,16Z)/18:1(9Z)) (SMP0078030); Cardiolipin Biosynthesis CL(16:1(9Z)/22:5(4Z,7Z,10Z,13Z,16Z)/22:5(4Z,7Z,10Z,13Z,16Z)/18:2(9Z,12Z)) (SMP0078031); Cardiolipin Biosynthesis CL(16:1(9Z)/22:5(4Z,7Z,10Z,13Z,16Z)/22:5(4Z,7Z,10Z,13Z,16Z)/20:4(5Z,8Z,11Z,14Z)) (SMP0078032); Cardiolipin Biosynthesis CL(16:1(9Z)/22:5(4Z,7Z,10Z,13Z,16Z)/22:5(4Z,7Z,10Z,13Z,16Z)/22:5(4Z,7Z,10Z,13Z,16Z)) (SMP0078033); Cardiolipin Biosynthesis CL(16:1(9Z)/22:5(4Z,7Z,10Z,13Z,16Z)/22:5(4Z,7Z,10Z,13Z,16Z)/22:5(7Z,10Z,13Z,16Z,19Z)) (SMP0078034); Cardiolipin Biosynthesis CL(16:1(9Z)/22:5(4Z,7Z,10Z,13Z,16Z)/22:5(4Z,7Z,10Z,13Z,16Z)/22:6(4Z,7Z,10Z,13Z,16Z,19Z)) (SMP0078035); Cardiolipin Biosynthesis CL(16:1(9Z)/22:5(4Z,7Z,10Z,13Z,16Z)/22:5(7Z,10Z,13Z,16Z,19Z)/16:0) (SMP0078036); Cardiolipin Biosynthesis CL(16:1(9Z)/22:5(4Z,7Z,10Z,13Z,16Z)/22:5(7Z,10Z,13Z,16Z,19Z)/16:1(9Z)) (SMP0078037); Cardiolipin Biosynthesis CL(16:1(9Z)/22:5(4Z,7Z,10Z,13Z,16Z)/22:5(7Z,10Z,13Z,16Z,19Z)/18:0) (SMP0078038); Cardiolipin Biosynthesis CL(16:1(9Z)/22:5(4Z,7Z,10Z,13Z,16Z)/22:5(7Z,10Z,13Z,16Z,19Z)/18:1(11Z)) (SMP0078039); Cardiolipin Biosynthesis CL(16:1(9Z)/22:5(4Z,7Z,10Z,13Z,16Z)/22:5(7Z,10Z,13Z,16Z,19Z)/18:1(9Z)) (SMP0078040); Cardiolipin Biosynthesis CL(16:1(9Z)/22:5(4Z,7Z,10Z,13Z,16Z)/22:5(7Z,10Z,13Z,16Z,19Z)/18:2(9Z,12Z)) (SMP0078041); Cardiolipin Biosynthesis CL(16:1(9Z)/22:5(4Z,7Z,10Z,13Z,16Z)/22:5(7Z,10Z,13Z,16Z,19Z)/20:4(5Z,8Z,11Z,14Z)) (SMP0078042); Cardiolipin Biosynthesis CL(16:1(9Z)/22:5(4Z,7Z,10Z,13Z,16Z)/22:5(7Z,10Z,13Z,16Z,19Z)/22:5(4Z,7Z,10Z,13Z,16Z)) (SMP0078043); Cardiolipin Biosynthesis CL(16:1(9Z)/22:5(4Z,7Z,10Z,13Z,16Z)/22:5(7Z,10Z,13Z,16Z,19Z)/22:5(7Z,10Z,13Z,16Z,19Z)) (SMP0078044); Cardiolipin Biosynthesis CL(16:1(9Z)/22:5(4Z,7Z,10Z,13Z,16Z)/22:5(7Z,10Z,13Z,16Z,19Z)/22:6(4Z,7Z,10Z,13Z,16Z,19Z)) (SMP0078045); Cardiolipin Biosynthesis CL(16:1(9Z)/22:5(4Z,7Z,10Z,13Z,16Z)/22:6(4Z,7Z,10Z,13Z,16Z,19Z)/16:1(9Z)) (SMP0078046); Cardiolipin Biosynthesis CL(16:1(9Z)/22:5(4Z,7Z,10Z,13Z,16Z)/22:6(4Z,7Z,10Z,13Z,16Z,19Z)/22:5(4Z,7Z,10Z,13Z,16Z)) (SMP0078047); Cardiolipin Biosynthesis CL(16:1(9Z)/22:5(4Z,7Z,10Z,13Z,16Z)/22:6(4Z,7Z,10Z,13Z,16Z,19Z)/22:5(7Z,10Z,13Z,16Z,19Z)) (SMP0078048); Cardiolipin Biosynthesis CL(16:1(9Z)/22:5(4Z,7Z,10Z,13Z,16Z)/22:6(4Z,7Z,10Z,13Z,16Z,19Z)/22:6(4Z,7Z,10Z,13Z,16Z,19Z)) (SMP0078049); Cardiolipin Biosynthesis CL(16:1(9Z)/22:5(7Z,10Z,13Z,16Z,19Z)/16:1(9Z)/22:5(7Z,10Z,13Z,16Z,19Z)) (SMP0078050); Cardiolipin Biosynthesis CL(16:1(9Z)/22:5(7Z,10Z,13Z,16Z,19Z)/16:1(9Z)/22:6(4Z,7Z,10Z,13Z,16Z,19Z)) (SMP0078051); Cardiolipin Biosynthesis CL(16:1(9Z)/22:5(7Z,10Z,13Z,16Z,19Z)/18:1(11Z)/16:1(9Z)) (SMP0078052); Cardiolipin Biosynthesis CL(16:1(9Z)/22:5(7Z,10Z,13Z,16Z,19Z)/18:1(11Z)/18:1(11Z)) (SMP0078053); Cardiolipin Biosynthesis CL(16:1(9Z)/22:5(7Z,10Z,13Z,16Z,19Z)/18:1(11Z)/18:1(9Z)) (SMP0078054); Cardiolipin Biosynthesis CL(16:1(9Z)/22:5(7Z,10Z,13Z,16Z,19Z)/18:1(11Z)/22:5(4Z,7Z,10Z,13Z,16Z)) (SMP0078055); Cardiolipin Biosynthesis CL(16:1(9Z)/22:5(7Z,10Z,13Z,16Z,19Z)/18:1(11Z)/22:5(7Z,10Z,13Z,16Z,19Z)) (SMP0078056); Cardiolipin Biosynthesis CL(16:1(9Z)/22:5(7Z,10Z,13Z,16Z,19Z)/18:1(9Z)/16:1(9Z)) (SMP0078057); Cardiolipin Biosynthesis CL(16:1(9Z)/22:5(7Z,10Z,13Z,16Z,19Z)/18:1(9Z)/18:1(11Z)) (SMP0078058); Cardiolipin Biosynthesis CL(16:1(9Z)/22:5(7Z,10Z,13Z,16Z,19Z)/18:1(9Z)/18:1(9Z)) (SMP0078059); Cardiolipin Biosynthesis CL(16:1(9Z)/22:5(7Z,10Z,13Z,16Z,19Z)/18:1(9Z)/22:5(4Z,7Z,10Z,13Z,16Z)) (SMP0078060); Cardiolipin Biosynthesis CL(16:1(9Z)/22:5(7Z,10Z,13Z,16Z,19Z)/18:1(9Z)/22:5(7Z,10Z,13Z,16Z,19Z)) (SMP0078061); Cardiolipin Biosynthesis CL(16:1(9Z)/22:5(7Z,10Z,13Z,16Z,19Z)/18:2(9Z,12Z)/16:1(9Z)) (SMP0078062); Cardiolipin Biosynthesis CL(16:1(9Z)/22:5(7Z,10Z,13Z,16Z,19Z)/18:2(9Z,12Z)/18:2(9Z,12Z)) (SMP0078063); Cardiolipin Biosynthesis CL(16:1(9Z)/22:5(7Z,10Z,13Z,16Z,19Z)/18:2(9Z,12Z)/22:5(4Z,7Z,10Z,13Z,16Z)) (SMP0078064); Cardiolipin Biosynthesis CL(16:1(9Z)/22:5(7Z,10Z,13Z,16Z,19Z)/18:2(9Z,12Z)/22:5(7Z,10Z,13Z,16Z,19Z)) (SMP0078065); Cardiolipin Biosynthesis CL(16:1(9Z)/22:5(7Z,10Z,13Z,16Z,19Z)/20:4(5Z,8Z,11Z,14Z)/16:1(9Z)) (SMP0078066); Cardiolipin Biosynthesis CL(16:1(9Z)/22:5(7Z,10Z,13Z,16Z,19Z)/20:4(5Z,8Z,11Z,14Z)/20:4(5Z,8Z,11Z,14Z)) (SMP0078067); Cardiolipin Biosynthesis CL(16:1(9Z)/22:5(7Z,10Z,13Z,16Z,19Z)/20:4(5Z,8Z,11Z,14Z)/22:5(4Z,7Z,10Z,13Z,16Z)) (SMP0078068); Cardiolipin Biosynthesis CL(16:1(9Z)/22:5(7Z,10Z,13Z,16Z,19Z)/20:4(5Z,8Z,11Z,14Z)/22:5(7Z,10Z,13Z,16Z,19Z)) (SMP0078069); Cardiolipin Biosynthesis CL(16:1(9Z)/22:5(7Z,10Z,13Z,16Z,19Z)/22:5(4Z,7Z,10Z,13Z,16Z)/16:0) (SMP0078070); Cardiolipin Biosynthesis CL(16:1(9Z)/22:5(7Z,10Z,13Z,16Z,19Z)/22:5(4Z,7Z,10Z,13Z,16Z)/16:1(9Z)) (SMP0078071)